Thromboinflammatory pathways in sickle cell disease
Thromboinflammatory mechanisms in sickle cell disease – challenging the hemostatic balance. Nicola Conran, et al. Haematologica. 2020 Oct 1;105(10):2380-2390. PMC7556678, Figure 1

Thromboinflammatory pathways in sickle cell disease. Hemolytic and ischemia-reperfusion events (due to vaso-occlusion) drive inflammation and hemostatic alterations in sickle cell disease (SCD). Hemolysis leads to the release of cell-free hemoglobin, heme and other red blood cell contents into the vascular environment, causing nitric oxide depletion and contributing to platelet activation. Non-protein bound heme activates the endothelium (with some participation of tolllike receptor 4), induces tissue factor (TF) expression and activation in monocytes and endothelial cells, neutrophil extracellular trap formation, leukocyte and complement activation. Endothelial activation by platelets, leukocytes, ischemia-reperfusion events and heme/heme-laden microparticles results in the expression of adhesion molecules, including P-selectin and integrin αiibβ3, which recruit leukocytes and, in turn, red cells to the blood vessel walls. Activated endothelial cells, leukocytes and platelets also produce mature interleukin-1β, which further activates platelets and clot formation, in addition to having major inflammatory effects. Plateletderived proteins, such as CD40L and thrombospondin-1, activate the endothelium and may trigger red cell microparticle release. TF expression by monocytes leads to thrombin generation via the extrinsic (TF/FVIIa/FXa) pathway, while TF expression in activated endothelium signals through PAR-2 receptors (TF/FVIIa/FXa) triggering pro-inflammatory responses (interleukin-6 expression and leukocyte recruitment). Thrombin also mediates pro-inflammatory pathways through PAR-1 receptors, triggering von Willebrand factor release and P-selectin expression, which contribute to platelet adhesive mechanisms. Thrombin generation is further increased by phosphatidylserine-expressing red blood cells and microparticles, platelet polyPs and cell-free DNA derived from NET, via the intrinsic pathway of coagulation. Thrombin generation ultimately results in fibrin production and clotting, but also induces red cell adhesion to the vascular wall, in addition to inflammation through PAR-1 signaling. Oxidative stress contributes to NET formation and endothelial activation. These cellular responses are part of thromboinflammation, illustrated in the inset of . Leukocyte, platelet and red blood cell recruitment to the vascular wall, together with clotting processes, neutrophil extracellular trap components and the formation of heterocellular aggregates between platelets, leukocytes and red blood cells, with subsequent red cell trapping, results in the vaso-occlusive processes that characterize SCD. ADP: adenosine diphosphate; ICAM: intercellular adhesion molecule; IL: interleukin; NET: neutrophil extracellular trap; NO: nitric oxide; PAR: protease-activated receptor; TF: tissue factor; TLR4: toll-like receptor 4; TSP: thrombospondin; VWF: von Willebrand factor. Figure created with BioRender.com.

Text mining of the figure suggests these Homo sapiens genes: VWF, ICAM1, TLR4, TF
